An enzyme

## Reaction
* ATP + 3-phospho-D-glycerate = ADP + 3-phospho-D-glyceroyl phosphate

## Reactions in KEGG
* ATP + 3-Phospho-D-glycerate <=> ADP + 3-Phospho-D-glyceroyl phosphate (R01512)

## Substrates
* ATP; 3-phospho-D-glycerate

## Products
* ADP; 3-phospho-D-glyceroyl phosphate

## Pathways
* Glycolysis / Gluconeogenesis (map00010)
* Carbon fixation in photosynthetic organisms (map00710)
* Metabolic pathways (map01100)
* Biosynthesis of secondary metabolites (map01110)
* Microbial metabolism in diverse environments (map01120)

Name of this enzyme: phosphoglycerate kinase
EC 2.7.2.3
Class: Transferases > Transferring phosphorus-containing groups > Phosphotransferases with a carboxy group as acceptor
Systematic name: ATP:3-phospho-D-glycerate 1-phosphotransferase
Also called: PGK; 3-PGK; ATP-3-phospho-D-glycerate-1-phosphotransferase; ATP:D-3-phosphoglycerate 1-phosphotransferase; 3-phosphoglycerate kinase; 3-phosphoglycerate phosphokinase; 3-phosphoglyceric acid kinase; 3-phosphoglyceric acid phosphokinase; 3-phosphoglyceric kinase; glycerate 3-phosphate kinase; glycerophosphate kinase; phosphoglyceric acid kinase; phosphoglyceric kinase; phosphoglycerokinase

## Orthologs
* phosphoglycerate kinase (PGK, pgk, K00927): human PGK1, PGK2; budding yeast PGK1; Arabidopsis AT1G56190, PGK, PGK1; E. coli pgk

## History
* EC 2.7.2.3 created 1961
